Reaction: 2-Acetyl-1-alkyl-sn-glycero-3-phosphocholine (MNXM1105112) + H2O (WATER) = acetate (MNXM26) + a 1-O-alkyl-sn-glycero-3-phosphocholine (MNXM727572)
Not balanced or not checked.
Compounds:
- 2-Acetyl-1-alkyl-sn-glycero-3-phosphocholine (MNXM1105112; keggC:C04598), C10H22NO7P*, charge 1, SMILES [*]OC[C@H](COP(=O)(O)OCC[N+](C)(C)C)OC(C)=O
- H2O (WATER; mnx:WATER), H2O, charge 0, SMILES [H]O[H]
- acetate (MNXM26; chebi:30089), C2H3O2, charge -1, SMILES CC(=O)[O-]
- a 1-O-alkyl-sn-glycero-3-phosphocholine (MNXM727572; chebi:30909), C8H19NO6P*, charge 0, SMILES [*]OC[C@@H](O)COP(=O)([O-])OCC[N+](C)(C)C

The same reaction in each source database:
- KEGG: 2-Acetyl-1-alkyl-sn-glycero-3-phosphocholine + H2O <=> 1-Organyl-2-lyso-sn-glycero-3-phosphocholine + Acetate

Names: 1-alkyl-2-acetyl-sn-glycero-3-phosphocholine acetohydrolase; 1-alkyl-2-acetylglycerophosphocholine esterase
EC numbers: 3.1.1.47 (1-alkyl-2-acetylglycerophosphocholine esterase)
Source identifiers: KEGG R04452
MetaNetX MNXR192012
